Pathway: CTP biosynthesis via de novo pathway
Organism: Syntrophotalea carbinolica (strain DSM 2380 / NBRC 103641 / GraBd1) (Pelobacter carbinolicus)

Class: Pyrimidine metabolism

Sub-pathway: UDP from UMP (UMPK route)
Step 1 of 1: Uridylate kinase, gene pyrH (Pcar_1919), UniProt Q3A397, EC 2.7.4.22
  UMP + ATP = UDP + ADP [RHEA:24400]
  Regulation: Allosterically activated by GTP. Inhibited by UTP.
  Location: Cytoplasm
  Function: Catalyzes the reversible phosphorylation of UMP to UDP.
  Evidence for the pathway: by sequence model

Sub-pathway: CTP from UDP
Step 2 of 2: CTP synthase, gene pyrG (Pcar_1945), UniProt Q3A371, EC 6.3.4.2
  UTP + L-glutamine + ATP + H2O = CTP + L-glutamate + ADP + phosphate + 2 H(+) [RHEA:26426]
  L-glutamine + H2O = L-glutamate + NH4(+) [RHEA:15889]
  UTP + NH4(+) + ATP = CTP + ADP + phosphate + 2 H(+) [RHEA:16597]
  Regulation: Allosterically activated by GTP, when glutamine is the substrate; GTP has no effect on the reaction when ammonia is the substrate. The allosteric effector GTP functions by stabilizing the protein conformation that binds the tetrahedral intermediate(s) formed during glutamine hydrolysis. Inhibited by the product CTP, via allosteric rather than competitive inhibition.
  Function: Catalyzes the ATP-dependent amination of UTP to CTP with either L-glutamine or ammonia as the source of nitrogen. Regulates intracellular CTP levels through interactions with the four ribonucleotide triphosphates.
  Evidence for the pathway: by sequence model
